Organism: Homo sapiens

Regulation collected from pathway and interaction resources:
- RARA (Retinoic acid receptor alpha) activates [this gene product] [HINT, HPRD, HuRI, IntAct, Lit-BM-17, SIGNOR, SPIKE, SignaLink3, Wang; PMID 25303530, 25910212, 15604093, 16189514, 20211142, 21516116, 21988832, 25416956, 29892012, 31515488, 32296183, 1310351, 16081280, 16713569, 10529278, 23331499]
- RARB (Retinoic acid receptor beta) activates [this gene product] [HPRD, HuRI, IntAct, Lit-BM-17, SPIKE, Wang; PMID 15604093, 25416956, 31515488, 32296183, 20211142, 9006910, 16189514]
- PPARG (Peroxisome proliferator-activated receptor gamma) activates [this gene product] [HPRD, SPIKE, SignaLink3, Wang; PMID 12615696, 16189514, 15130092, 18988627, 23331499]
- VDR (Vitamin D3 receptor) activates [this gene product] [HINT, HPRD, HuRI, IntAct, Lit-BM-17, SignaLink3; PMID 15919723, 15604093, 32296183, 11713233, 23331499]
- PPARA (Peroxisome proliferator-activated receptor alpha) activates [this gene product] [HPRD, Lit-BM-17, SPIKE, SignaLink3, Wang; PMID 16169070, 22205725, 15130092, 23331499]
- THRB (Thyroid hormone receptor beta) activates [this gene product] [HPRD, SignaLink3; PMID 15604093, 9794455, 10976919, 23331499]
- NR4A2 (Nuclear receptor subfamily 4 group A member 2) activates [this gene product] [SignaLink3; PMID 12122012, 23331499]
- THRA (Thyroid hormone receptor alpha) activates [this gene product] [HPRD, SignaLink3; PMID 8127707, 23331499]
- Signalling regulators without a cited paper, each activates [this gene product]: ACVR1, AKT1, FGR, MAPK1, MAPK3, PRKCA, PRKCG, RPS6KA1, RPS6KA5 [Wang]
- RARA (Retinoic acid receptor alpha) induces transcription of [this gene product] [PAZAR, SIGNOR, DoRothEA confidence D; PMID 1310351]
- Transcription factors without a cited paper, each regulates transcription of [this gene product]: E2F1 [PAZAR, RegNetwork, TRED, DoRothEA confidence A]; RARB [TFe, DoRothEA confidence A]
- Small molecules without a cited paper, each acts on [this gene product]: 444795, 449171, 82146 [CancerDrugsDB]
- Binding partners, no direction known: CHGB [HPRD, SPIKE; PMID 16169070]; LRSAM1 [HPRD, SPIKE; PMID 16169070, 16713569]; MPPED2 [HuRI, IntAct; PMID 25416956, 32296183]; NCOR2 [HPRD, Wang; PMID 15604093]; NR1H2 [HINT, HPRD, HuRI, IntAct, Lit-BM-17, Wang; PMID 25910212, 33961781, 15604093, 20211142, 21900206, 31515488]; NR1H4 [HPRD, HuRI, Wang; PMID 15604093]; NR4A1 [HPRD, SPIKE, Wang; PMID 12082103, 16713569]; PNO1 [HPRD, SPIKE; PMID 16169070]; PPARD [HPRD, Lit-BM-17, Wang; PMID 15604093, 22205725]; RARG [HPRD, HuRI, SPIKE, Wang; PMID 1310259, 15604093, 16189514]; SRF [HPRD, Lit-BM-17; PMID 11641790]

Intercellular roles and location: intracellular, receptor
SignaLink pathways: Nuclear hormone receptor

Target: RXRG
Identifier: P48443
Protein name: Retinoic acid receptor RXR-gamma